Drug group: Spirapril
KEGG drug group DG00342

Class
* Cardiovascular agent
* DG01925  Renin-angiotensin system inhibitor
* DG01501  Angiotensin-converting enzyme inhibitor
* DG03231  Antihypertensive
* DG01501  Angiotensin-converting enzyme inhibitor

Members
* D08529  Spirapril (INN)
* D03765  Spirapril hydrochloride (USAN)

Comment
* ATC code: C09AA11
